MNXR123631: trans-delta2-cis-delta17-C36:2-[acyl-carrier protein] reductase

Reaction: NADH (MNXM10) + O-[S-(2E,17Z-hexatriacontadienoylpantetheine)-4'-phosphoryl]-L-serine(1-) residue (MNXM13124) + H(+) (MNXM1) = O-[S-(17Z-hexatriacontenoylpantetheine)-4'-phosphoryl]-L-serine(1-) residue (MNXM11083) + NAD(+) (MNXM8)
Mass and charge balanced.
Compounds:
- NADH (MNXM10; chebi:57945), C21H27N7O14P2, charge -2, SMILES NC(=O)C1=CN([C@@H]2O[C@H](COP(=O)([O-])OP(=O)([O-])OC[C@H]3O[C@@H](N4C=NC5=C4N=CN=C5N)[C@H](O)[C@@H]3O)[C@@H](O)[C@H]2O)C=CC1
- O-[S-(2E,17Z-hexatriacontadienoylpantetheine)-4'-phosphoryl]-L-serine(1-) residue (MNXM13124; chebi:87918), C50H91N3O9PS*2, charge -1, SMILES [*]N[C@@H](COP(=O)([O-])OCC(C)(C)[C@@H](O)C(=O)NCCC(=O)NCCSC(=O)/C=C/CCCCCCCCCCCCC/C=C\CCCCCCCCCCCCCCCCCC)C([*])=O
- H(+) (MNXM1; mnx:PROTON), H, charge 1, SMILES [H+]
- O-[S-(17Z-hexatriacontenoylpantetheine)-4'-phosphoryl]-L-serine(1-) residue (MNXM11083; chebi:87919), C50H93N3O9PS*2, charge -1, SMILES [*]N[C@@H](COP(=O)([O-])OCC(C)(C)[C@@H](O)C(=O)NCCC(=O)NCCSC(=O)CCCCCCCCCCCCCCC/C=C\CCCCCCCCCCCCCCCCCC)C([*])=O
- NAD(+) (MNXM8; chebi:57540), C21H26N7O14P2, charge -1, SMILES NC(=O)C1=CC=C[N+]([C@@H]2O[C@H](COP(=O)([O-])OP(=O)([O-])OC[C@H]3O[C@@H](N4C=NC5=C4N=CN=C5N)[C@H](O)[C@@H]3O)[C@@H](O)[C@H]2O)=C1
EC numbers: 1.3.1.10 (enoyl-[acyl-carrier-protein] reductase (NADPH, Si-specific)); 1.3.1.118 (meromycolic acid enoyl-[acyl-carrier-protein] reductase)

The same reaction in each source database:
- MetaCyc RXN1G-962 (trans-delta2-cis-delta17-C36:2-[acyl-carrier protein] reductase): a cis-delta17-C36:1-[acp] + NAD+ <= a trans-delta2-cis-delta17-C36:2-[acp] + NADH + H+
- ModelSEED rxn26724 (trans-delta2-cis-delta17-C36:2-[acyl-carrier protein] reductase; RXN1G-962.c): NADH + H+ + a trans-delta2-cis-delta17-C36:2-[acp] = NAD + a cis-delta17-C36:1-[acp]
- ModelSEED rxn38666 (trans-delta2-cis-delta17-C36:2-[acyl-carrier protein] reductase; RXN1G-962.d): NADH + H+ + a trans-delta2-cis-delta17-C36:2-[acp] = NAD + a cis-delta17-C36:1-[acp]
